botulinum toxin type C
Rattus norvegicus, Comparative Toxicogenomics Database, MeSH C096324

Botulinum toxin type C results in increased cleavage of protein:
- Snap25, Stx1a, Stx1b (PMID 17666428)

Interactions in context:
- botulinum toxin type C analog inhibits the reaction [Zinc results in increased activity of SLC12A5 protein] (PMID 22441041)
